Ortholog: actin-related protein 6
KEGG ortholog K11662
Symbol: ACTR6, ARP6

Pathways
ATP-dependent chromatin remodeling (map03082)

Functional classification
KEGG Orthology (KO) > Brite Hierarchies > Protein families: genetic information processing > Chromosome and associated proteins
KEGG Orthology (KO) > Brite Hierarchies > Protein families: signaling and cellular processes > Cytoskeleton proteins
Chromosome and associated proteins > Eukaryotic type > Chromatin remodeling factors > SRCAP complex
Chromosome and associated proteins > Eukaryotic type > Chromatin remodeling factors > SWR1 complex
Cytoskeleton proteins > Eukaryotic cytoskeleton proteins > Actin filaments / Microfilaments > Actins > Actin-related proteins

Genes in model organisms
Homo sapiens (human): ACTR6
Mus musculus (house mouse): Actr6
Drosophila melanogaster (fruit fly): Arp6
Caenorhabditis elegans (nematode): arp-6
Saccharomyces cerevisiae (budding yeast): ARP6
Arabidopsis thaliana (thale cress): ARP6
Rattus norvegicus (rat): Actr6
Danio rerio (zebrafish): actr6
Schizosaccharomyces pombe (fission yeast): arp6
Oryza sativa japonica (Japanese rice): ARP6

References
Auger A et al. Eaf1 is the platform for NuA4 molecular assembly that evolutionarily links chromatin acetylation to ATP-dependent exchange of histone H2A variants. Mol Cell Biol 28:2257-70 (2008) doi:10.1128/MCB.01755-07
Mizuguchi G et al. ATP-driven exchange of histone H2AZ variant catalyzed by SWR1 chromatin remodeling complex. Science 303:343-8 (2004) doi:10.1126/science.1090701
